Curated chemical-gene interactions, Comparative Toxicogenomics Database
Organism: Rattus norvegicus

Effects on cell and tissue processes:
- the compound inhibits the reaction [[Flavin Mononucleotide co-treated with Sodium Chloride co-treated with Edetic Acid co-treated with ammonium ferrous sulfate co-treated with NADP metabolite co-treated with Enzymes and Coenzymes] results in increased lipid oxidation] (PMID 106178)
- the compound inhibits the reaction [[[Flavin Mononucleotide co-treated with Sodium Chloride co-treated with Edetic Acid co-treated with ammonium ferrous sulfate co-treated with NADP metabolite co-treated with Enzymes and Coenzymes] results in increased lipid oxidation] which results in increased abundance of Malondialdehyde] (PMID 106178)

Compound: methylaniline (MeSH C021313)
